4-hydroxyphenylacetate + FMNH2 + O2 = 3,4-dihydroxyphenylacetate + FMN + H2O + H(+)
Rhea reaction RHEA:59880

Left side:
- 4-hydroxyphenylacetate: CHEBI:48999; formula C8H7O3, charge -1; SMILES O=C([O-])Cc1ccc(O)cc1
- FMNH2 [FMNH2(2−)]: CHEBI:57618; formula C17H21N4O9P, charge -2; SMILES Cc1cc2c(cc1C)N(C[C@H](O)[C@H](O)[C@H](O)COP(=O)([O-])[O-])c1[nH]c(=O)[nH]c(=O)c1N2
- O2 [dioxygen]: CHEBI:15379; formula O2, charge 0; SMILES O=O
Right side:
- 3,4-dihydroxyphenylacetate [(3,4-dihydroxyphenyl)acetate]: CHEBI:17612; formula C8H7O4, charge -1; SMILES O=C([O-])Cc1ccc(O)c(O)c1
- FMN [FMN(3−)]: CHEBI:58210; formula C17H18N4O9P, charge -3; SMILES Cc1cc2nc3c(=O)[n-]c(=O)nc-3n(C[C@H](O)[C@H](O)[C@H](O)COP(=O)([O-])[O-])c2cc1C
- H2O [water]: CHEBI:15377; formula H2O, charge 0; SMILES O
- H(+) [hydron]: CHEBI:15378; formula H, charge 1; SMILES [H+]
Reaction SMILES (left to right): O=C([O-])CC1=CC=C(O)C=C1.CC1=C(C)C=C2C(=C1)NC1=C(NC(=O)NC1=O)N2C[C@H](O)[C@H](O)[C@H](O)COP(=O)([O-])[O-].O=O>>O=C([O-])CC1=CC(O)=C(O)C=C1.CC1=C(C)C=C2C(=C1)/N=C1/C(=O)[N-]C(=O)N=C1N2C[C@H](O)[C@H](O)[C@H](O)COP(=O)([O-])[O-].[H]O[H].[H+]
Status: approved, chemically balanced.

Enzymes curated in Swiss-Prot (1 proteins, 1 organisms):
- Acinetobacter baumannii: C2-hpah, p-hydroxyphenylacetate 3-hydroxylase, oxygenase component (Q6Q272; experimental; PMID:11683878, PMID:15451173, PMID:16627482)

Literature: PMID:15451173, PMID:17227849, PMID:16627482, PMID:11683878
